An enzyme class
Reactions measured:
- Ethanol + NADP+ <-> H+ + NADPH + Acetaldehyde
- NAD+ + Ethanol <-> NADH + H+ + Acetaldehyde
- H+ + NADPH + Acetone <-> NADP+ + 2-Propanol
- NADP+ + Testosterone <-> H+ + NADPH + Androst-4-ene-3,17-dione
- NAD+ + 5alpha-Androstane-3alpha-ol-17-one <-> NADH + H+ + 5alpha-Androstane-3,17-dione
- NADP+ + 5alpha-Androstane-3alpha-ol-17-one <-> H+ + NADPH + 5alpha-Androstane-3,17-dione
- H+ + NADPH + Testosterone <-> NADP+ + 4-Androstenediol
- NADP+ + Prostaglandin F2alpha <-> H+ + NADPH + Prostaglandin E2
- NADP+ + 17alpha,20alpha-Dihydroxypregn-4-en-3-one <-> H+ + NADPH + 17alpha-Hydroxyprogesterone
- NADP+ + R-CHOH-R' <-> H+ + NADPH + R-CO-R'
- NAD+ + Indan-1-ol <-> NADH + H+ + Indanone
- NADP+ + Indan-1-ol <-> H+ + NADPH + Indanone
- NAD+ + 3alpha-Hydroxy-5beta-androstan-17-one <-> NADH + H+ + 5beta-Androstane-3,17-dione
- NADP+ + 3alpha-Hydroxy-5beta-androstan-17-one <-> H+ + NADPH + 5beta-Androstane-3,17-dione
- H+ + NADPH + 4-Oxonon-2-enal <-> NADP+ + 1-Hydroxynon-2-en-4-one
- H+ + NADPH + 4-Oxonon-2-enal <-> NADP+ + 4-Hydroxy-2-nonenal
- H+ + NADPH + 4-Oxonon-2-enal <-> NADP+ + 4-Oxononanal
- H+ + NADPH + Glutathione-4-oxonon-2-enal <-> NADP+ + Glutathione-1-hydroxynon-2-en-4-one
- H+ + NADPH + Glutathione-4-oxonon-2-enal <-> NADP+ + Glutathione-4-hydroxynon-2-enal
- H+ + NADPH + Glutathione-4-oxonon-2-enal <-> NADP+ + Glutathione-4-oxononanal
- H+ + NADPH + Glyceraldehyde <-> NADP+ + Glycerol
- H+ + NADPH + m-Nitrobenzaldehyde <-> NADP+ + m-Nitrobenzyl alcohol
- H+ + NADPH + p-Nitrobenzaldehyde <-> NADP+ + p-Nitrobenzyl alcohol
- H+ + NADPH + Propanal <-> NADP+ + 1-Propanol
- H+ + NADPH + Pyridine-3-aldehyde <-> NADP+ + 3-Pyridinemethanol
- ATP + L-Glutamate + L-Allylglycine <-> ADP + Phosphate + L-gamma-Glutamyl-L-allylglycine
- NAD+ + Chloral hydrate <-> NADH + H+ + Trichloroacetate
- H+ + NADPH + 9,10-Phenanthroquinone <-> NADP+ + Phenanthrene-9,10-diol
- H+ + NADPH + Phenylglyoxal <-> Unknown + NADP+
- NADP+ + (R)-Indan-1-ol <-> H+ + NADPH + Indanone
- NADP+ + (S)-Indan-1-ol <-> H+ + NADPH + Indanone
- NAD+ + (S)-2-Butanol <-> NADH + H+ + 2-Butanone
- NADH + H+ + 2-Butanone <-> NAD+ + 2-Butanol
- NADP+ + (S)-2-Butanol <-> H+ + NADPH + 2-Butanone
- H+ + NADPH + 2-Butanone <-> NADP+ + 2-Butanol
- H+ + NADPH + 4-Nitroacetophenone <-> NADP+ + 1-(4-Nitrophenyl)ethanol
- NADH + H+ + 5alpha-Androstane-17beta-ol-3-one <-> NAD+ + 5alpha-Androstane-3alpha,17beta-diol
- H+ + NADPH + 5alpha-Androstane-17beta-ol-3-one <-> NADP+ + 5alpha-Androstane-3alpha,17beta-diol
- H+ + NADPH + 5beta-Androstane-17beta-ol-3-one <-> NADP+ + 5beta-Androstane-3alpha,17beta-diol
- NADH + H+ + 5beta-Androstane-17beta-ol-3-one <-> NAD+ + 5beta-Androstane-3alpha,17beta-diol
- NADH + H+ + Acetone <-> NAD+ + 2-Propanol
- NADH + H+ + Cyclohex-2-enone <-> NAD+ + Cyclohex-2-en-1-ol
- NADP+ + Cyclohex-2-en-1-ol <-> H+ + NADPH + Cyclohex-2-enone
- H+ + NADPH + Cyclohex-2-enone <-> NADP+ + Cyclohex-2-en-3-ol
- H+ + NADPH + Cyclohexanone <-> NADP+ + Cyclohexanol
- NAD+ + (R)-Indan-1-ol <-> NADH + H+ + Indanone
- NAD+ + (S)-Indan-1-ol <-> NADH + H+ + Indanone
- H+ + NADPH + Dimethylglyoxal <-> NADP+ + Acetoin
- NADH + H+ + Pyridine-3-aldehyde <-> NAD+ + 3-Pyridinemethanol
- NADH + H+ + Pyridine-4-aldehyde <-> NAD+ + 4-Pyridinemethanol
- NADP+ + Chloral hydrate <-> H+ + NADPH + Trichloroacetate
- H+ + NADPH + Ethyl 3-methyl-2-oxobutanoate <-> NADP+ + Ethyl 3-methyl-2-hydroxybutanoate
- H+ + NADPH + Ketopantoyl lactone <-> Unknown + NADP+
- H+ + NADPH + Ethyl 4-chloro-3-oxobutanoate <-> NADP+ + (S)-Ethyl 4-chloro-3-hydroxybutanoate
- H+ + NADPH + Ethyl 2-oxobutanoate <-> NADP+ + Ethyl 2-hydroxybutanoate
- H+ + NADPH + 2,3-Pentanedione <-> Unknown + NADP+
- H+ + NADPH + Methyl 4-chloro-3-oxobutanoate <-> NADP+ + Methyl 4-chloro-3-hydroxybutanoate
- H+ + NADPH + Ethyl 2-chloro-3-oxobutanoate <-> NADP+ + Ethyl 2-chloro-3-hydroxybutanoate
- H+ + NADPH + Methyl 2-chloro-3-oxobutanoate <-> NADP+ + Methyl 2-chloro-3-hydroxybutanoate
- H+ + NADPH + Ethyl pyruvate <-> Unknown + NADP+
- H+ + NADPH + 2-Nitrobenzaldehyde <-> NADP+ + 2-Nitrobenzyl alcohol
- H+ + NADPH + 5alpha-Androstane-17beta-ol-3-one <-> NADP+ + 5alpha-Androstan-3beta,17beta-diol
- H+ + NADPH + Daunorubicin <-> Unknown + NADP+
- H+ + NADPH + 4-Benzoylpyridine <-> Unknown + NADP+
- NAD+ + Cyclohexanol <-> NADH + H+ + Cyclohexanone
- H+ + NADPH + Menadione <-> NADP+ + Menadiol
- NADH + Methyl-1,4-benzoquinone <-> NAD+ + Methylhydroquinone
- NADPH + Methyl-1,4-benzoquinone <-> NADP+ + Methylhydroquinone
- NADPH + Crotonaldehyde <-> NADP+ + 2-Buten-1-ol
- NADH + Crotonaldehyde <-> NAD+ + 2-Buten-1-ol
- NADH + Benzalacetone <-> Unknown + NAD+
- NADPH + Benzalacetone <-> Unknown + NADP+
- NADH + 4-Benzoylpyridine <-> Unknown + NAD+
- NADH + H+ + Menadione <-> NAD+ + Menadiol
- NADH + H+ + 4-Nitroacetophenone <-> NAD+ + 1-(4-Nitrophenyl)ethanol
- H+ + NADPH + Nonanal <-> NADP+ + 1-Nonanol
- H+ + NADPH + 1-Octanal <-> NADP+ + 1-Octanol
- H+ + NADPH + Pyridine-4-aldehyde <-> NADP+ + 4-Pyridinemethanol
- H+ + NADPH + Ubiquinone-1 <-> NADP+ + Ubiquinol
- H+ + NADPH + 5alpha-Androstane-17beta-ol-3-one <-> NADP+ + Androstanediol
- NADP+ + Prostaglandin B1 <-> Unknown + H+ + NADPH
- H+ + NADPH + 3-Benzoylpyridine <-> Unknown + NADP+
- H+ + NADPH + Adamantanone <-> NADP+ + Adamantanol
- H+ + NADPH + 5beta-Androstane-17beta-ol-3-one <-> NADP+ + 5beta-Androstane-3beta,17beta-diol
- H+ + NADPH + 3alpha-Hydroxy-5beta-androstan-17-one <-> NADP+ + 5beta-Androstane-3alpha,17beta-diol
- H+ + NADPH + 5alpha-Androstane-3,17-dione <-> NADP+ + 5alpha-Androstane-3beta-ol-17-one
- H+ + NADPH + 5beta-Androstane-3,17-dione <-> NADP+ + 5beta-Androstane-3beta-ol-17-one
- NADP+ + 5beta-Androstane-17beta-ol-3-one <-> H+ + NADPH + 5beta-Androstane-3,17-dione
- H+ + NADPH + S-Nitrosoglutathione <-> NADP+ + GSN
- H+ + NADPH + 4-Benzoylpyridine <-> NADP+ + Phenyl(pyridin-4-yl)methanol
- H+ + NADPH + Adriamycin <-> NADP+ + Doxorubicinol
- H+ + NADPH + Daunorubicin <-> NADP+ + 13-Dihydrodaunorubicin
- H+ + NADPH + (13E)-(15S)-11alpha,15-Dihydroxy-9-oxoprost-13-enoate <-> Unknown + NADP+
- H+ + NADPH + Isatin <-> NADP+ + 2,3-Dihydroxyindole
- H+ + NADPH + 2,3-Hexanedione <-> NADP+ + 3-Hydroxyhexan-2-one
- H+ + NADPH + 3,4-Hexanedione <-> NADP+ + Propioin
- H+ + NADPH + 2,3-Heptanedione <-> NADP+ + 3-Hydroxyheptan-2-one
- H+ + NADPH + 4-Carboxybenzaldehyde <-> NADP+ + 4-Carboxybenzyl alcohol
- NADP+ + Prostaglandin B2 <-> H+ + NADPH + (5Z,13E)-9,15-Dioxoprosta-5,8(12),13-trien-1-oic acid
- H+ + NADPH + 5alpha-Androstane-3,17-dione <-> NADP+ + 5alpha-Androstan-3alpha-ol-17-one

EC 1.1.1.184, carbonyl reductase (NADPH) (SABIO-RK enzyme)
Other names: secondary-alcohol:NADP+ oxidoreductase; aldehyde reductase 1; prostaglandin 9-ketoreductase; xenobiotic ketone reductase; NADPH-dependent carbonyl reductase; ALR3; carbonyl reductase; nonspecific NADPH-dependent carbonyl reductase; carbonyl reductase (NADPH2)
Class: Oxidoreductases > Acting on the CH-OH group of donors > With NAD(+) or NADP(+) as acceptor